Pathway figure: All detected PLA2/COX pathway genes and regulatory factors and alterations in their transcription levels between patients with schizophrenia and healthy controls
Paper: Dysregulation of phospholipase and cyclooxygenase expression is involved in Schizophrenia. Xuhan Yang, et al. EBioMedicine. 2021 Feb;64:103239. PMC7892797, F1
Possible Homo sapiens genes, matched automatically to the figure's text: HCAR2, ACSL4, MT-CO1, CREB1, PTGES2, PTGDS, PTGIS, HPGDS, PTGER2, PTGER1, PTGER4, PTGDR2, PTGDR, PTGIR
Possible Mus musculus genes, matched automatically to the figure's text: Hcar2, Hc, Acsl4, Creb1, Ptges2, Ptgds, Ptgis, Hpgds, Ptger2, Ptger1, Ptger4, Ptgdr2, Ptgdr
